ANO1: pathway-derived functional interactions
Reactome functional interaction network. Organism: Homo sapiens.

- ANO1 acts on [activation] TMPRSS2.
- ANO1 is acted on by [activation] CLCA1, CLCA2, CLCA4.